# Prostaglandin H2 + NADPH + H+ <=> Prostaglandin F2alpha + NADP+
KEGG reaction R02264

[Equation]
Prostaglandin H2 + NADPH + H+ <=> Prostaglandin F2alpha + NADP+

[Compounds]
  NADPH (C00005, C21H30N7O17P3)
  NADP+ (C00006, C21H29N7O17P3)
  H+ (C00080, H)
  Prostaglandin H2 (C00427, C20H32O5)
  Prostaglandin F2alpha (C00639, C20H34O5)

[Substrate-product pairs]
  Prostaglandin H2 / Prostaglandin F2alpha (RC00671)

[Pathways]
  Arachidonic acid metabolism (map00590)
  Metabolic pathways (map01100)

[Enzymes]
  (EC 1.1.1.-)

[Orthologs]
  9,11-endoperoxide prostaglandin H2 reductase (PGFS, K23486)

[Comment]
  9,11-endoperoxide prostaglandin H2 reductase
